3-methyloxindole
Mus musculus, Comparative Toxicogenomics Database, MeSH C035500

Effects on cell and tissue processes:
- [Arsenic affects indole metabolic process] which results in increased abundance of 3-methyloxindole, in Serum (PMID 37888683)
- GW 4064 affects the reaction [[Arsenic affects indole metabolic process] which results in increased abundance of 3-methyloxindole], in Serum (PMID 37888683)
